NOMO3 (NODAL modulator 3)
Signalling relations curated in SPIKE. Organism: Homo sapiens.

- Interacts with: UBQLN4 (IP) [PMID 16713569]